Chondroitin sulfate biosynthesis
KEGG network element N01580, Homo sapiens
Type: Reference

[Definition]
G00157 -- CSGALNACT1/2 >> CHSY1/3,CHPF -> Chondroitin -- CHST3/7 -> Chondroitin_6-sulfate

[Steps]
1. G00157 ((Gal)2 (GlcA)1 (Xyl)1 (Ser)1) is converted or moved to Chondroitin by CSGALNACT1/2 (CSGALNACT1, CSGALNACT2), then CHSY1/3,CHPF (CHSY1, CHSY3, CHPF, CHPF2).
2. Chondroitin is converted or moved to Chondroitin_6-sulfate (Chondroitin 6-sulfate) by CHST3/7 (CHST3, CHST7).

[Metabolites]
G00157
Chondroitin (C00401)
Chondroitin 6-sulfate (C00635)

[Genes]
CSGALNACT1; chondroitin sulfate N-acetylgalactosaminyltransferase 1 (GeneID 55790)
CSGALNACT2; chondroitin sulfate N-acetylgalactosaminyltransferase 2 (GeneID 55454)
CHSY1; chondroitin sulfate synthase 1 (GeneID 22856)
CHSY3; chondroitin sulfate synthase 3 (GeneID 337876)
CHPF; chondroitin polymerizing factor (GeneID 79586)
CHPF2; chondroitin polymerizing factor 2 (GeneID 54480)
CHST3; carbohydrate sulfotransferase 3 (GeneID 9469)
CHST7; carbohydrate sulfotransferase 7 (GeneID 56548)

[Network maps]
Glycosaminoglycan biosynthesis (nt06029)

[Pathways]
Glycosaminoglycan biosynthesis - chondroitin sulfate / dermatan sulfate (hsa00532)

[References]
Mizumoto S and Yamada S. Congenital Disorders of Deficiency in Glycosaminoglycan Biosynthesis. Front Genet 12:717535 (2021) doi:10.3389/fgene.2021.717535
